# ATP-dependent 6-phosphofructokinase (gene PFKA, UniProt C0MGJ9, HMDBP13070); also called ATP-PFK, Phosphofructokinase, Phosphohexokinase

Organism: Streptococcus equi subsp. zooepidemicus H70
EC: 2.7.1.11
Specific function: Catalyzes the phosphorylation of D-fructose 6-phosphate to fructose 1,6-bisphosphate by ATP, the first committing step of glycolysis.
Domains: PFK (PF00365)

## Pathways
Biosynthesis of amino acids (map01230); Biosynthesis of secondary metabolites (map01110); Carbon metabolism (map01200); Fructose and mannose metabolism (map00051); Galactose metabolism (map00052); glycolysis; Glycolysis / Gluconeogenesis (map00010); Methane metabolism (map00680); Microbial metabolism in diverse environments (map01120); Pentose phosphate pathway (map00030); RNA degradation (map03018)

## Gene Ontology
Biological process: fructose 6-phosphate metabolic process
Cellular component: cytoplasm
Molecular function: 6-phosphofructokinase activity; ATP binding; metal ion binding

## References
PMID 19325880